CCL19 suppresses angiogenesis through promoting miR-206 and inhibiting Met/ERK/Elk-1/HIF-1A/VEGF-A pathway in colorectal cancer
CCL19 suppresses angiogenesis through promoting miR-206 and inhibiting Met/ERK/Elk-1/HIF-1α/VEGF-A pathway in colorectal cancer. Zhuoqing Xu, et al. Cell Death Dis. 2018 Oct;9(10):974. PMC6155262, F7

The function of CCL19 on angiogenesis is through inducing miR-206 thus inhibiting Met/ERK/Elk-1/HIF-1α/VEGF-A pathway, which can promote the proliferation, migration, and tube formation of ECs

Possible Homo sapiens genes, matched automatically to the figure's text: CCL19, CCR7, VEGFA, ELK1
